An enzyme

## Reaction
  a 14alpha-methylsteroid + 6 reduced ferredoxin [iron-sulfur] cluster + 6 H+ + 3 O2 = a Delta14-steroid + formate + 6 oxidized ferredoxin [iron-sulfur] cluster + 4 H2O (overall reaction)
  (1a) a 14alpha-methylsteroid + 2 reduced ferredoxin [iron-sulfur] cluster + 2 H+ + O2 = a 14alpha-hydroxymethylsteroid + 2 oxidized ferredoxin [iron-sulfur] cluster + H2O
  (1b) a 14alpha-hydroxymethylsteroid + 2 reduced ferredoxin [iron-sulfur] cluster + 2 H+ + O2 = a 14alpha-formylsteroid + 2 oxidized ferredoxin [iron-sulfur] cluster + 2 H2O
  (1c) a 14alpha-formylsteroid + 2 reduced ferredoxin [iron-sulfur] cluster + 2 H+ + O2 = a Delta14-steroid + formate + 2 oxidized ferredoxin [iron-sulfur] cluster + H2O

## Reactions in KEGG
  14alpha-Methylsteroid + 6 Reduced ferredoxin + 6 H+ + 3 Oxygen <=> Delta14-Steroid + Formate + 6 Oxidized ferredoxin + 4 H2O (R12317)
  Lanosterol + 6 Reduced ferredoxin + 6 H+ + 3 Oxygen <=> 4,4-Dimethyl-5alpha-cholesta-8,14,24-trien-3beta-ol + Formate + 6 Oxidized ferredoxin + 4 H2O (R12323)
  14alpha-Methylsteroid + 2 Reduced ferredoxin + 2 H+ + Oxygen <=> 14alpha-Hydroxymethylsteroid + 2 Oxidized ferredoxin + H2O (R12318)
  14alpha-Hydroxymethylsteroid + 2 Reduced ferredoxin + 2 H+ + Oxygen <=> 14alpha-Formylsteroid + 2 Oxidized ferredoxin + 2 H2O (R12321)
  14alpha-Formylsteroid + 2 Reduced ferredoxin + 2 H+ + Oxygen <=> Delta14-Steroid + Formate + 2 Oxidized ferredoxin + H2O (R12322)

## Substrates
  14alpha-methylsteroid; reduced ferredoxin [iron-sulfur] cluster; H+; O2; 14alpha-hydroxymethylsteroid; 14alpha-formylsteroid

## Products
  Delta14-steroid; formate; oxidized ferredoxin [iron-sulfur] cluster; H2O; 14alpha-hydroxymethylsteroid; 14alpha-formylsteroid

## Pathways
  Steroid biosynthesis (map00100)
  Metabolic pathways (map01100)
  Biosynthesis of secondary metabolites (map01110)

The enzyme described above: sterol 14alpha-demethylase (ferredoxin)
EC 1.14.15.36
Class: Oxidoreductases > Acting on paired donors, with incorporation or reduction of molecular oxygen > With reduced iron-sulfur protein as one donor, and incorporation of one atom of oxygen into the other donor
Systematic name: sterol,reduced ferredoxin:oxygen oxidoreductase (14-methyl cleaving)
Also called: cyp51 (gene name)

## Comment
  A cytochrome P-450 (heme-thiolate) protein found in several bacterial species. The enzyme, which is involved in sterol biosynthesis, catalyses a hydroxylation and a reduction of the 14alpha-methyl group, followed by a second hydroxylation, resulting in the elimination of formate and formation of a 14(15) double bond. The enzyme from Methylococcus capsulatus is fused to the ferredoxin by an alanine-rich linker. cf. EC 1.14.14.154, sterol 14alpha-demethylase.

## Orthologs
  sterol 14alpha-demethylase (CYP51, K05917): human CYP51A1; budding yeast ERG11; Arabidopsis CYP51G1

## History
  EC 1.14.15.36 created 2019

## References
  Jackson CJ et al. A novel sterol 14alpha-demethylase/ferredoxin fusion protein (MCCYP51FX) from Methylococcus capsulatus represents a new class of the cytochrome P450 superfamily. J Biol Chem 277:46959-65 (2002) PMID:12235134
  Rezen T et al. New aspects on lanosterol 14alpha-demethylase and cytochrome P450 evolution: lanosterol/cycloartenol diversification and lateral transfer. J Mol Evol 59:51-8 (2004) PMID:15383907
  Desmond E and Gribaldo S. Phylogenomics of sterol synthesis: insights into the origin, evolution, and diversity of a key eukaryotic feature. Genome Biol Evol 1:364-81 (2009) PMID:20333205
